Coenzyme A biosynthesis in Saccharolobus islandicus (strain M.16.4 / Kamchatka #3) (Sulfolobus islandicus)

Class: Cofactor biosynthesis

Member: GTP-dependent dephospho-CoA kinase, gene M164_1735, UniProt C4KIC5, EC 2.7.1.237
  3'-dephospho-CoA + GTP = GDP + CoA + H(+) [RHEA:61156]
  Function: Catalyzes the GTP-dependent phosphorylation of the 3'-hydroxyl group of dephosphocoenzyme A to form coenzyme A (CoA).
  Evidence for the pathway: by sequence model
Member: 3-methyl-2-oxobutanoate hydroxymethyltransferase, gene panB (M164_0210), UniProt C4KKA3, EC 2.1.2.11
  (6R)-5,10-methylene-5,6,7,8-tetrahydrofolate + 3-methyl-2-oxobutanoate + H2O = 2-dehydropantoate + (6S)-5,6,7,8-tetrahydrofolate [RHEA:11824]
  Cofactors: Mg(2+)
  Location: Cytoplasm
  Evidence for the pathway: by sequence model
